Nucleotide sugar UDP-GlcNAc resides at the nexus of protein and lipid glycosylation
A little sugar goes a long way: The cell biology of O-GlcNAc. Michelle R. Bond, et al. J Cell Biol. 2015 Mar 30;208(7):869-880. PMC4384737, F2

The nucleotide sugar UDP-GlcNAc resides at the nexus of protein and lipid glycosylation. (A) Dynamic, nutrient-sensitive O-GlcNAc cycling is modulated by metabolite and enzyme availability. Glucose, acetyl-CoA, ATP, glutamine, and uridine are required for the synthesis of UDP-GlcNAc, the ultimate product of the hexosamine biosynthetic pathway (HBP). OGT uses the nucleotide sugar to modify proteins, whereas OGA catalyzes the modification’s removal. hOGT and hOGA splice variants are depicted. OGT and OGA isoforms have unique subcellular distributions and interaction partners, including one another. The O-GlcNAcylation of ID protein domains is known to influence protein secondary structure. MTS, mitochondrial targeting sequence; PPO, phosphoinositide binding domain. (B) Although most cellular glucose (Glc) is metabolized by glycolysis, 2–3% enters the HBP () and is phosphorylated and isomerized in two enzymatic steps to yield fructose-6-phosphate (F-6-P; ; ). Next, glutamine:fructose-6-phosphate-amidotransferase (GFAT) acts to convert fructose-6-phosphate to glucosamine-6-phosphate (GlcN-6-P) in the HBP’s rate-limiting step (; ,). The installation of an acetyl group () is followed by a second isomerization by phosphoglucomutase 3 (PGM3), yielding GlcNAc-1-phosphate (GlcNAc-1-P; ). In the final step, UDP-GlcNAc pyrophosphorylase utilizes UTP and GlcNAc-1-phosphate to produce UDP-GlcNAc (). Importantly, along with other mechanisms of regulation, GFAT is sensitive to UDP-GlcNAc inhibition, thereby modulating the cellular UDP-GlcNAc available to glycosyltransferases (GlycoTs) at any given time within the cell (). Salvage pathways can also introduce glucosamine and GlcNAc to enter the HBP directly bypassing GFAT (; ). Cells can rapidly take up exogenous glucosamine via the glucose transporter, which can be fully processed to UDP-GlcNAc (). Cellular GlcNAc from lysosomal degradation or the degradation of nutritional constituents can be converted by GlcNAc kinase to GlcNAc-6-phosphate (GlcNAc-6-P) and then converted to UDP-GlcNAc (). The diseases associated with deregulation of each HBP enzyme (left) are indicated on the right side of the figure, connected to the enzyme by a line. Glc-6-P, glucose-6-phosphate; GlcNAc-6-P, N-acetylglucosamine-6-phosphate; GK, glucokinase; EMeg32, glucosamine-6-phosphate acetyltransferase; TCA, tricarboxylic acid; NIDDM, noninsulin-dependent diabetes mellitus. (C) The activated nucleotide sugar UDP-GlcNAc is used by concentration-sensitive enzymes in the nucleus, cytoplasm, and on the plasma membrane to glycosylate substrates. Nucleotide sugar transporters actively transport UDP-GlcNAc into cellular organelles including the ER and Golgi. The relative cellular volumes of these organelles that differ in their permeability characteristics make estimates of cytoplasmic and nuclear concentrations of UDP-GlcNAc complicated. The relative abundance of O-GlcNAc is roughly inversely related to the abundance of more complex glycans.

Candidate Homo sapiens genes, from OCR of the figure and alias matching: TPR, OGT, PGM3, OGA
